Sarin
Macaca mulatta, Comparative Toxicogenomics Database, MeSH D012524

Sarin analog results in decreased activity of protein:
- ACHE, BCHE (PMID 28693885)

Sarin results in decreased activity of protein:
- ACHE (PMID 19428926)
- BCHE (PMID 28693885)

Interactions in context:
- asoxime chloride inhibits the reaction [Sarin results in decreased activity of ACHE protein] (PMID 19428926, 20096273, 20156534)
- HLo 7 inhibits the reaction [Sarin results in decreased activity of ACHE protein] (PMID 20096273)
- N,N'-monomethylenebis(pyridiniumaldoxime) inhibits the reaction [Sarin results in decreased activity of ACHE protein] (PMID 20096273)
- Obidoxime Chloride inhibits the reaction [Sarin results in decreased activity of ACHE protein] (PMID 19428926, 20156534)
- pralidoxime inhibits the reaction [Sarin results in decreased activity of ACHE protein] (PMID 20096273)
- [RS194B co-treated with Atropine] affects the reaction [Sarin results in decreased activity of ACHE protein] (PMID 28693885)
- RS194B inhibits the reaction [Sarin analog results in decreased activity of ACHE protein] (PMID 28693885)
- [RS194B co-treated with Atropine] affects the reaction [Sarin results in decreased activity of BCHE protein] (PMID 28693885)
- RS194B inhibits the reaction [Sarin analog results in decreased activity of BCHE protein] (PMID 28693885)
